# [DsrC]-trisulfide reductase subunit K
KEGG ortholog K27188
Symbol: dsrK
EC: 1.8.5.10

## Reactions catalysed
- Hydrogen sulfide + Protein dithiol + 2 p-Benzoquinone <=> Protein-trisulfide + 2 Hydroquinone (R13227)

## Pathways
- Sulfur metabolism (map00920)
- Metabolic pathways (map01100)
- Microbial metabolism in diverse environments (map01120)
- Sulfur cycle (map01320)

## Modules
- Dissimilatory sulfate reduction, sulfate => H2S (M00596)

## Functional classification
- Enzymes > 1. Oxidoreductases > 1.8  Acting on a sulfur group of donors > 1.8.5  With a quinone or similar compound as acceptor > 1.8.5.10  [DsrC]-trisulfide reductase

## Cross-references
- COG: COG0247

## References
- Pott AS and Dahl C. Sirohaem sulfite reductase and other proteins encoded by genes at the dsr locus of Chromatium vinosum are involved in the oxidation of intracellular sulfur. Microbiology 144 ( Pt 7):1881-94 (1998) PMID:9695921
- Santos AA et al. A protein trisulfide couples dissimilatory sulfate reduction to energy conservation. Science 350:1541-5 (2015) doi:10.1126/science.aad3558
